Curated chemical-gene interactions, Comparative Toxicogenomics Database (part 13 of 27)
Organism: Mus musculus

- [the compound deficiency co-treated with Choline deficiency co-treated with Folic Acid deficiency] results in increased expression of KLF4 mRNA (PMID 20938992)
- [the compound deficiency co-treated with Choline deficiency co-treated with Folic Acid deficiency] results in increased expression of KLF5 mRNA (PMID 20938992)
- [the compound deficiency co-treated with Choline deficiency co-treated with Folic Acid deficiency] results in increased expression of KLF6 mRNA (PMID 20938992)
- [the compound deficiency co-treated with Choline deficiency co-treated with Folic Acid deficiency] results in decreased expression of KLF9 mRNA (PMID 20938992)
- [the compound deficiency co-treated with Choline deficiency co-treated with Folic Acid deficiency] results in increased expression of KLHDC1 mRNA (PMID 20938992)
- [the compound deficiency co-treated with Choline deficiency co-treated with Folic Acid deficiency] results in increased methylation of KLHDC3 gene (PMID 20938992)
- [the compound deficiency co-treated with Choline deficiency co-treated with Folic Acid deficiency] results in decreased expression of KLHDC7A mRNA (PMID 20938992)
- [the compound deficiency co-treated with Choline deficiency co-treated with Folic Acid deficiency] results in decreased methylation of KLHL12 gene (PMID 20938992)
- [the compound deficiency co-treated with Choline deficiency co-treated with Folic Acid deficiency] results in decreased methylation of KLHL26 gene (PMID 20938992)
- [the compound deficiency co-treated with Choline deficiency co-treated with Folic Acid deficiency] results in increased expression of KLK1B27 mRNA (PMID 20938992)
- [Choline deficiency co-treated with Folic Acid deficiency co-treated with the compound deficiency] results in decreased expression of KLK1B4 mRNA (PMID 29127188)
- [the compound deficiency co-treated with Choline deficiency co-treated with Folic Acid deficiency] results in increased expression of KLRA17 mRNA (PMID 20938992)
- [the compound deficiency co-treated with Choline deficiency co-treated with Folic Acid deficiency] results in increased expression of KLRA9 mRNA (PMID 20938992)
- [the compound deficiency co-treated with Choline deficiency co-treated with Folic Acid deficiency] results in increased expression of KLRD1 mRNA (PMID 20938992)
- [the compound deficiency co-treated with Choline deficiency co-treated with Folic Acid deficiency] results in increased methylation of KMT2B gene (PMID 20938992)
- [the compound deficiency co-treated with Choline deficiency co-treated with Folic Acid deficiency] results in increased methylation of KMT2C gene (PMID 20938992)
- [the compound deficiency co-treated with Choline deficiency co-treated with Folic Acid deficiency] results in decreased methylation of KMT5A gene (PMID 20938992)
- [the compound deficiency co-treated with Choline deficiency co-treated with Folic Acid deficiency] results in decreased methylation of KNCN gene (PMID 20938992)
- [the compound deficiency co-treated with Choline deficiency co-treated with Folic Acid deficiency] results in decreased methylation of KNL1 gene (PMID 20938992)
- [the compound deficiency co-treated with Choline deficiency co-treated with Folic Acid deficiency] results in decreased methylation of KPNA4 gene (PMID 20938992)
- [the compound deficiency co-treated with Choline deficiency co-treated with Folic Acid deficiency] results in decreased methylation of KPNB1 gene (PMID 20938992)
- [the compound deficiency co-treated with Choline deficiency co-treated with Folic Acid deficiency] results in increased methylation of KRI1 gene (PMID 20938992)
- [the compound deficiency co-treated with Choline deficiency co-treated with Folic Acid deficiency] results in decreased methylation of and results in increased expression of KRT19 (PMID 20938992)
- [the compound deficiency co-treated with Choline deficiency co-treated with Folic Acid deficiency] results in decreased methylation of KRT19 gene (PMID 20938992)
- [the compound deficiency co-treated with Choline deficiency co-treated with Folic Acid deficiency] results in increased expression of KRT19 mRNA (PMID 20938992)
- [the compound deficiency co-treated with Choline deficiency co-treated with Folic Acid deficiency] results in increased expression of KRT23 mRNA (PMID 20938992)
- [the compound deficiency co-treated with Choline deficiency co-treated with Folic Acid deficiency] results in increased expression of KRT25 mRNA (PMID 20938992)
- [the compound deficiency co-treated with Choline deficiency co-treated with Folic Acid deficiency] results in increased expression of KRT28 mRNA (PMID 20938992)
- [the compound co-treated with Choline co-treated with Folic Acid co-treated with Betaine co-treated with Vitamin B 12 co-treated with Zinc co-treated with Phenobarbital] results in increased expression of KRT4 mRNA (PMID 33549593)
- [the compound deficiency co-treated with Choline deficiency co-treated with Folic Acid deficiency] results in increased expression of KRT5 mRNA (PMID 20938992)
- [the compound deficiency co-treated with Choline deficiency co-treated with Folic Acid deficiency] results in increased expression of KRT8 mRNA (PMID 20938992)
- [the compound deficiency co-treated with Choline deficiency co-treated with Folic Acid deficiency] results in decreased methylation of KRTCAP2 gene (PMID 20938992)
- [the compound deficiency co-treated with Choline deficiency co-treated with Folic Acid deficiency] results in decreased expression of L1CAM mRNA (PMID 20938992)
- [the compound deficiency co-treated with Choline deficiency co-treated with Folic Acid deficiency] results in decreased expression of L3MBTL2 mRNA (PMID 20938992)
- [the compound deficiency co-treated with Choline deficiency co-treated with Folic Acid deficiency] results in decreased methylation of L3MBTL2 gene (PMID 20938992)
- [the compound deficiency co-treated with Choline deficiency co-treated with Folic Acid deficiency] results in decreased expression of LACTB mRNA (PMID 20938992)
- [the compound deficiency co-treated with Choline deficiency co-treated with Folic Acid deficiency] results in decreased methylation of LACTB gene (PMID 20938992)
- [the compound deficiency co-treated with Choline deficiency co-treated with Folic Acid deficiency] results in increased methylation of LAD1 gene (PMID 20938992)
- [the compound deficiency co-treated with Choline deficiency co-treated with Folic Acid deficiency] results in increased expression of LAIR1 mRNA (PMID 20938992)
- [the compound deficiency co-treated with Choline deficiency co-treated with Folic Acid deficiency] results in increased expression of LAMA2 mRNA (PMID 20938992)
- [the compound deficiency co-treated with Choline deficiency co-treated with Folic Acid deficiency] results in increased expression of LAMA5 mRNA (PMID 20938992)
- [the compound deficiency co-treated with Choline deficiency co-treated with Folic Acid deficiency] results in decreased methylation of LAMB1 gene (PMID 20938992)
- [the compound deficiency co-treated with Choline deficiency co-treated with Folic Acid deficiency] results in increased expression of LAMB3 mRNA (PMID 20938992)
- [the compound deficiency co-treated with Choline deficiency co-treated with Folic Acid deficiency] results in increased expression of LAMC2 mRNA (PMID 20938992)
- [the compound deficiency co-treated with Choline deficiency co-treated with Folic Acid deficiency] results in decreased methylation of LANCL3 gene (PMID 20938992)
- [the compound deficiency co-treated with Choline deficiency co-treated with Folic Acid deficiency] results in decreased methylation of LARP4B gene (PMID 20938992)
- [the compound deficiency co-treated with Choline deficiency co-treated with Folic Acid deficiency] results in increased expression of LAT2 mRNA (PMID 20938992)
- [the compound deficiency co-treated with Choline deficiency co-treated with Folic Acid deficiency] results in increased methylation of LATS2 gene (PMID 20938992)
- [the compound deficiency co-treated with Choline deficiency co-treated with Folic Acid deficiency] results in increased expression of LBH mRNA (PMID 20938992)
- [the compound deficiency co-treated with Choline deficiency co-treated with Folic Acid deficiency] results in decreased methylation of LBX1 gene (PMID 20938992)
- [Choline deficiency co-treated with the compound deficiency] results in increased expression of LCAT mRNA (PMID 25178843)
- [the compound deficiency co-treated with Choline deficiency co-treated with Dietary Fats] promotes the reaction [cyanoginosin LR results in increased expression of LCN2 protein] (PMID 34416350)
- [the compound deficiency co-treated with Choline deficiency co-treated with Dietary Fats] results in increased expression of LCN2 protein (PMID 34416350)
- NLRP3 protein affects the reaction [[the compound deficiency co-treated with Choline deficiency co-treated with Dietary Fats] promotes the reaction [cyanoginosin LR results in increased expression of LCN2 protein]] (PMID 34416350)
- [the compound deficiency co-treated with Choline deficiency co-treated with Folic Acid deficiency] results in increased expression of LDAF1 mRNA (PMID 20938992)
- [the compound deficiency co-treated with Choline deficiency co-treated with Folic Acid deficiency] results in increased expression of LDHB mRNA (PMID 20938992)
- [the compound deficiency co-treated with Choline deficiency co-treated with Folic Acid deficiency] results in decreased expression of LDLR mRNA (PMID 20938992)
- [the compound deficiency co-treated with Choline deficiency co-treated with Folic Acid deficiency] results in increased expression of LECT2 mRNA (PMID 20938992)
- [the compound deficiency co-treated with Choline deficiency co-treated with Folic Acid deficiency] results in decreased methylation of LEF1 gene (PMID 20938992)
- [3,4,5,3',4'-pentachlorobiphenyl co-treated with the compound deficiency co-treated with Choline deficiency] results in decreased expression of LEP protein (PMID 28973532)
- [LEP gene mutant form co-treated with the compound deficiency co-treated with Choline deficiency] results in decreased expression of SLCO1B2 mRNA (PMID 24384915)
- LEP gene mutant form results in increased susceptibility to [the compound co-treated with Choline] (PMID 27712037)
- [LEP gene mutant form results in increased susceptibility to [the compound co-treated with Choline]] which results in decreased abundance of Glucose (PMID 27712037)
- [the compound deficiency co-treated with Choline deficiency] results in decreased expression of LEP protein (PMID 28973532)
- [Choline deficiency co-treated with Folic Acid deficiency co-treated with the compound deficiency] results in increased expression of LEPR mRNA (PMID 29127188)
- LEPR affects the abundance of the compound (PMID 20567778)
- [the compound co-treated with Choline co-treated with Folic Acid co-treated with Betaine co-treated with Vitamin B 12 co-treated with Zinc] results in decreased expression of LEPR mRNA (PMID 33549593)
- [the compound deficiency co-treated with Choline deficiency co-treated with Folic Acid deficiency] results in increased expression of LEPR mRNA (PMID 20938992)
- [the compound deficiency co-treated with Choline deficiency co-treated with Folic Acid deficiency] results in decreased methylation of LGALS1 gene (PMID 20938992)
- [the compound deficiency co-treated with Choline deficiency co-treated with Folic Acid deficiency] results in increased expression of LGALS3 mRNA (PMID 20938992)
- [the compound deficiency co-treated with Choline deficiency co-treated with Folic Acid deficiency] results in increased expression of LGI2 mRNA (PMID 20938992)
- [the compound deficiency co-treated with Choline deficiency co-treated with Folic Acid deficiency] results in increased expression of LGMN mRNA (PMID 20938992)
- [the compound deficiency co-treated with Choline deficiency co-treated with Folic Acid deficiency] results in decreased expression of LGR4 mRNA (PMID 20938992)
- [the compound deficiency co-treated with Choline deficiency co-treated with Folic Acid deficiency] results in decreased methylation of LGR5 gene (PMID 20938992)
- [the compound deficiency co-treated with Choline deficiency co-treated with Folic Acid deficiency] results in increased methylation of LHFPL4 gene (PMID 20938992)
- [the compound deficiency co-treated with Choline deficiency co-treated with Folic Acid deficiency] results in increased expression of LHFPL6 mRNA (PMID 20938992)
- [the compound deficiency co-treated with Choline deficiency co-treated with Folic Acid deficiency] results in decreased methylation of LHX3 gene (PMID 20938992)
- [the compound deficiency co-treated with Choline deficiency co-treated with Folic Acid deficiency] results in decreased expression of LHX6 mRNA (PMID 20938992)
- [the compound deficiency co-treated with Choline deficiency co-treated with Folic Acid deficiency] results in increased methylation of and results in decreased expression of LHX6 (PMID 20938992)
- [the compound deficiency co-treated with Choline deficiency co-treated with Folic Acid deficiency] results in increased methylation of LHX6 gene (PMID 20938992)
- [the compound deficiency co-treated with Choline deficiency co-treated with Folic Acid deficiency] results in decreased methylation of LHX8 gene (PMID 20938992)
- [the compound deficiency co-treated with Choline deficiency co-treated with Folic Acid deficiency] results in increased methylation of LHX9 gene (PMID 20938992)
- [the compound deficiency co-treated with Choline deficiency co-treated with Folic Acid deficiency] results in decreased methylation of LIFR gene (PMID 20938992)
- [the compound deficiency co-treated with Choline deficiency co-treated with Folic Acid deficiency] results in increased expression of LIG1 mRNA (PMID 22872676)
- [the compound deficiency co-treated with Choline deficiency co-treated with Folic Acid deficiency] results in increased expression of LILRB3 mRNA (PMID 20938992)
- [the compound deficiency co-treated with Choline deficiency co-treated with Folic Acid deficiency] results in increased expression of LILRB4 mRNA (PMID 20938992)
- [the compound deficiency co-treated with Choline deficiency co-treated with Folic Acid deficiency] results in decreased methylation of LIMD2 gene (PMID 20938992)
- [the compound deficiency co-treated with Choline deficiency co-treated with Folic Acid deficiency] results in increased methylation of LINGO1 gene (PMID 20938992)
- [Choline deficiency co-treated with the compound deficiency] results in increased phosphorylation of LIPE protein (PMID 25178843)
- the compound inhibits the reaction [[Choline deficiency co-treated with the compound deficiency] results in increased phosphorylation of LIPE protein] (PMID 25178843)
- [the compound deficiency co-treated with Choline deficiency co-treated with Folic Acid deficiency] results in increased expression of LIPH mRNA (PMID 20938992)
- [the compound deficiency co-treated with Choline deficiency co-treated with Folic Acid deficiency] results in decreased methylation of LLGL2 gene (PMID 20938992)
- [the compound deficiency co-treated with Choline deficiency co-treated with Folic Acid deficiency] results in increased methylation of LMAN1 gene (PMID 20938992)
- [the compound deficiency co-treated with Choline deficiency co-treated with Folic Acid deficiency] results in increased methylation of LMO1 gene (PMID 20938992)
- [the compound deficiency co-treated with Choline deficiency co-treated with Folic Acid deficiency] results in decreased methylation of LMO7 gene (PMID 20938992)
- [the compound deficiency co-treated with Choline deficiency co-treated with Folic Acid deficiency] results in decreased methylation of LMTK2 gene (PMID 20938992)
- [the compound deficiency co-treated with Choline deficiency co-treated with Folic Acid deficiency] results in decreased methylation of LMX1A gene (PMID 20938992)
- [the compound deficiency co-treated with Choline deficiency co-treated with Folic Acid deficiency] results in increased expression of LNX1 mRNA (PMID 20938992)
- [the compound deficiency co-treated with Choline deficiency co-treated with Folic Acid deficiency] results in increased methylation of LNX2 gene (PMID 20938992)
- [the compound deficiency co-treated with Choline deficiency co-treated with Folic Acid deficiency] results in increased methylation of LONP1 gene (PMID 20938992)
- [the compound deficiency co-treated with Choline deficiency co-treated with Folic Acid deficiency] results in decreased methylation of and results in increased expression of LONRF3 (PMID 20938992)
- [the compound deficiency co-treated with Choline deficiency co-treated with Folic Acid deficiency] results in decreased methylation of LONRF3 gene (PMID 20938992)
- [the compound deficiency co-treated with Choline deficiency co-treated with Folic Acid deficiency] results in increased expression of LONRF3 mRNA (PMID 20938992)
- [the compound deficiency co-treated with Choline deficiency co-treated with Folic Acid deficiency] results in decreased methylation of and results in increased expression of LOXL1 (PMID 20938992)
- [the compound deficiency co-treated with Choline deficiency co-treated with Folic Acid deficiency] results in decreased methylation of LOXL1 gene (PMID 20938992)
- [the compound deficiency co-treated with Choline deficiency co-treated with Folic Acid deficiency] results in increased expression of LOXL1 mRNA (PMID 20938992)
- [the compound deficiency co-treated with Choline deficiency co-treated with Folic Acid deficiency] results in increased expression of LOXL2 mRNA (PMID 20938992)
- [the compound deficiency co-treated with Choline deficiency co-treated with Folic Acid deficiency] results in decreased methylation of LPAR1 gene (PMID 20938992)
- [the compound deficiency co-treated with Choline deficiency co-treated with Folic Acid deficiency] results in increased expression of LPAR1 mRNA (PMID 20938992)
- [the compound deficiency co-treated with Choline deficiency co-treated with Folic Acid deficiency] results in increased expression of LPCAT1 mRNA (PMID 20938992)
- [the compound deficiency co-treated with Choline deficiency co-treated with Folic Acid deficiency] results in increased expression of LPCAT2 mRNA (PMID 20938992)
- [the compound deficiency co-treated with Choline deficiency co-treated with Folic Acid deficiency] results in increased expression of LPIN3 mRNA (PMID 20938992)
- alisol A 24-acetate inhibits the reaction [[the compound deficiency co-treated with Choline deficiency] results in decreased expression of LPL mRNA] (PMID 27773935)
- Chenodeoxycholic Acid inhibits the reaction [[the compound deficiency co-treated with Choline deficiency] results in decreased expression of LPL mRNA] (PMID 27773935)
- [Choline deficiency co-treated with Folic Acid deficiency co-treated with the compound deficiency] results in increased expression of LPL mRNA (PMID 29127188)
- [Choline deficiency co-treated with the compound deficiency] results in increased expression of LPL mRNA (PMID 25178843)
- Choline inhibits the reaction [[Choline deficiency co-treated with the compound deficiency] results in increased expression of LPL mRNA] (PMID 25178843)
- [the compound deficiency co-treated with Choline deficiency co-treated with Folic Acid deficiency] results in increased expression of LPL mRNA (PMID 20938992)
- [the compound deficiency co-treated with Choline deficiency] results in decreased expression of LPL mRNA (PMID 27773935)
- the compound inhibits the reaction [[Choline deficiency co-treated with the compound deficiency] results in increased expression of LPL mRNA] (PMID 25178843)
- pregna-4,17-diene-3,16-dione inhibits the reaction [alisol A 24-acetate inhibits the reaction [[the compound deficiency co-treated with Choline deficiency] results in decreased expression of LPL mRNA]] (PMID 27773935)
- [the compound deficiency co-treated with Choline deficiency co-treated with Folic Acid deficiency] results in increased methylation of LPP gene (PMID 20938992)
- [the compound deficiency co-treated with Choline deficiency co-treated with Folic Acid deficiency] results in increased expression of LPXN mRNA (PMID 20938992)
- [the compound co-treated with Choline co-treated with Folic Acid co-treated with Betaine co-treated with Vitamin B 12 co-treated with Zinc co-treated with Phenobarbital] results in increased expression of LRATD1 mRNA (PMID 33549593)
- [the compound deficiency co-treated with Choline deficiency co-treated with Folic Acid deficiency] results in increased methylation of LRBA gene (PMID 20938992)
- [the compound deficiency co-treated with Choline deficiency co-treated with Folic Acid deficiency] results in decreased methylation of LRFN1 gene (PMID 20938992)
- [the compound deficiency co-treated with Choline deficiency co-treated with Folic Acid deficiency] results in increased expression of LRFN4 mRNA (PMID 20938992)
- [the compound deficiency co-treated with Choline deficiency co-treated with Folic Acid deficiency] results in decreased methylation of LRG1 gene (PMID 20938992)
- [the compound deficiency co-treated with Choline deficiency co-treated with Folic Acid deficiency] results in increased expression of LRP11 mRNA (PMID 20938992)
- [the compound deficiency co-treated with Choline deficiency co-treated with Folic Acid deficiency] results in increased expression of LRP12 mRNA (PMID 20938992)
- [the compound deficiency co-treated with Choline deficiency co-treated with Folic Acid deficiency] results in decreased methylation of and results in increased expression of LRRC1 (PMID 20938992)
- [the compound deficiency co-treated with Choline deficiency co-treated with Folic Acid deficiency] results in decreased methylation of LRRC1 gene (PMID 20938992)
- [the compound deficiency co-treated with Choline deficiency co-treated with Folic Acid deficiency] results in increased expression of LRRC1 mRNA (PMID 20938992)
- [the compound deficiency co-treated with Choline deficiency co-treated with Folic Acid deficiency] results in decreased methylation of LRRC15 gene (PMID 20938992)
- [the compound deficiency co-treated with Choline deficiency co-treated with Folic Acid deficiency] results in increased expression of LRRC19 mRNA (PMID 20938992)
- [the compound deficiency co-treated with Choline deficiency co-treated with Folic Acid deficiency] results in decreased methylation of LRRC20 gene (PMID 20938992)
- [the compound co-treated with Choline co-treated with Folic Acid co-treated with Betaine co-treated with Vitamin B 12 co-treated with Zinc co-treated with Phenobarbital] results in increased expression of LRRC24 mRNA (PMID 33549593)
- [the compound deficiency co-treated with Choline deficiency co-treated with Folic Acid deficiency] results in decreased methylation of LRRC24 gene (PMID 20938992)
- [the compound deficiency co-treated with Choline deficiency co-treated with Folic Acid deficiency] results in increased expression of LRRC27 mRNA (PMID 20938992)
- [the compound deficiency co-treated with Choline deficiency co-treated with Folic Acid deficiency] results in increased methylation of LRRC27 gene (PMID 20938992)
- [the compound deficiency co-treated with Choline deficiency co-treated with Folic Acid deficiency] results in decreased methylation of LRRC4 gene (PMID 20938992)
- [the compound deficiency co-treated with Choline deficiency co-treated with Folic Acid deficiency] results in increased expression of LRRC49 mRNA (PMID 20938992)
- [the compound deficiency co-treated with Choline deficiency co-treated with Folic Acid deficiency] results in increased methylation of and results in decreased expression of LRRC56 (PMID 20938992)
- [the compound deficiency co-treated with Choline deficiency co-treated with Folic Acid deficiency] results in increased methylation of LRRC56 gene (PMID 20938992)
- [the compound deficiency co-treated with Choline deficiency co-treated with Folic Acid deficiency] results in decreased methylation of LRRC8D gene (PMID 20938992)
- [the compound deficiency co-treated with Choline deficiency co-treated with Folic Acid deficiency] results in increased expression of LRRC8E mRNA (PMID 20938992)
- [the compound deficiency co-treated with Choline deficiency co-treated with Folic Acid deficiency] results in decreased methylation of LRRN1 gene (PMID 20938992)
- [the compound deficiency co-treated with Choline deficiency co-treated with Folic Acid deficiency] results in increased methylation of LRRN2 gene (PMID 20938992)
- [the compound deficiency co-treated with Choline deficiency co-treated with Folic Acid deficiency] results in decreased methylation of LRRTM1 gene (PMID 20938992)
- [the compound deficiency co-treated with Choline deficiency co-treated with Folic Acid deficiency] results in decreased expression of LRSAM1 mRNA (PMID 20938992)
- [the compound deficiency co-treated with Choline deficiency co-treated with Folic Acid deficiency] results in increased methylation of LRTM2 gene (PMID 20938992)
- [the compound deficiency co-treated with Choline deficiency co-treated with Folic Acid deficiency] results in increased methylation of LRWD1 gene (PMID 20938992)
- [the compound deficiency co-treated with Choline deficiency co-treated with Folic Acid deficiency] results in decreased methylation of LSM11 gene (PMID 20938992)
- [the compound deficiency co-treated with Choline deficiency co-treated with Folic Acid deficiency] results in increased methylation of LSM12 gene (PMID 20938992)
- [the compound deficiency co-treated with Choline deficiency co-treated with Folic Acid deficiency] results in increased expression of LSP1 mRNA (PMID 20938992)
- [the compound deficiency co-treated with Choline deficiency co-treated with Folic Acid deficiency] results in decreased methylation of LTB4R2 gene (PMID 20938992)
- [the compound deficiency co-treated with Choline deficiency co-treated with Folic Acid deficiency] results in increased expression of LTBP1 mRNA (PMID 20938992)
- [the compound deficiency co-treated with Choline deficiency co-treated with Folic Acid deficiency] results in increased expression of LTBP2 mRNA (PMID 20938992)
- [the compound deficiency co-treated with Choline deficiency co-treated with Folic Acid deficiency] results in increased expression of LTBP3 mRNA (PMID 20938992)
- [the compound deficiency co-treated with Choline deficiency co-treated with Folic Acid deficiency] results in increased methylation of LTBP4 gene (PMID 20938992)
- [the compound deficiency co-treated with Choline deficiency co-treated with Folic Acid deficiency] results in decreased methylation of LUC7L gene (PMID 20938992)
- [the compound deficiency co-treated with Choline deficiency co-treated with Folic Acid deficiency] results in increased expression of LUM mRNA (PMID 20938992)
- [the compound deficiency co-treated with Choline deficiency co-treated with Folic Acid deficiency] results in decreased methylation of LXN gene (PMID 20938992)
- [the compound deficiency co-treated with Choline deficiency co-treated with Folic Acid deficiency] results in increased expression of LY6C mRNA (PMID 20938992)
- [the compound deficiency co-treated with Choline deficiency co-treated with Folic Acid deficiency] results in increased expression of LY6D mRNA (PMID 20938992)
- [the compound deficiency co-treated with Choline deficiency] results in increased expression of LY6G mRNA (PMID 27984176)
- olaparib inhibits the reaction [[the compound deficiency co-treated with Choline deficiency] results in increased expression of LY6G mRNA] (PMID 27984176)
- [the compound deficiency co-treated with Choline deficiency co-treated with Folic Acid deficiency] results in increased expression of LY6G6D mRNA (PMID 20938992)
- [the compound deficiency co-treated with Choline deficiency co-treated with Folic Acid deficiency] results in increased expression of LY86 mRNA (PMID 20938992)
- [the compound deficiency co-treated with Choline deficiency co-treated with Folic Acid deficiency] results in increased expression of LYL1 mRNA (PMID 20938992)
- [the compound deficiency co-treated with Choline deficiency co-treated with Folic Acid deficiency] results in increased expression of LYNX1 mRNA (PMID 20938992)
- [the compound deficiency co-treated with Choline deficiency co-treated with Folic Acid deficiency] results in increased methylation of LYPLAL1 gene (PMID 20938992)
- [the compound deficiency co-treated with Choline deficiency co-treated with Folic Acid deficiency] results in increased expression of LYSMD2 mRNA (PMID 20938992)
- [the compound deficiency co-treated with Choline deficiency co-treated with Folic Acid deficiency] results in increased expression of LYZ1 mRNA (PMID 20938992)
- [the compound deficiency co-treated with Choline deficiency co-treated with Folic Acid deficiency] results in increased expression of LYZ2 mRNA (PMID 20938992)
- [the compound deficiency co-treated with Choline deficiency co-treated with Folic Acid deficiency] results in decreased methylation of LZTFL1 gene (PMID 20938992)
- [the compound deficiency co-treated with Choline deficiency co-treated with Folic Acid deficiency] results in decreased methylation of LZTS3 gene (PMID 20938992)
- [the compound deficiency co-treated with Choline deficiency co-treated with Folic Acid deficiency] results in increased methylation of MAB21L1 gene (PMID 20938992)

Compound: Methionine (MeSH D008715)
